Usp18: innate immunity interactions
Curated in InnateDB. Organism: Mus musculus.

Complex of 45 interactors (physical association; Oasl1 dna, Irf7 dna, Fgl2 dna, Ccl5 dna, Edil3 dna, Hist1h2bb dna, Il10 dna, Rsad2 dna, Ccrn4l dna, Mx1 dna, Cd72 dna, Ifih1 dna, Cmpk2 dna, Zfp583 dna, Cbr2 dna, Oas3 dna, Mx2 dna, Gpr85 dna, Ifi27l2a dna, Bank1 dna, Olfr1230 dna, Oasl2 dna, Il27 dna, Stard6 dna, Ddx60 dna, Ddhd1 dna, Nusap1 dna, Nt5c3 dna, Rtp4 dna, Mrto4 dna, Cenpw dna, Htr2a dna, Siglec1 dna, Fbxo39 dna, Rad51 dna, Usp18 dna, Cdkn2c dna, Rdh14 dna, Plk1 dna, Ddx58 dna, Gm5129 dna, Dhx58 dna). chromatin immunoprecipitation assay, macrophage, bone marrow, PMID 22982991
Irf2 interacts with Usp18 (transcriptional regulation; Usp18 dna). electrophoretic mobility supershift assay, macrophage, ascites, PMID 11854279
Irf3 interacts with Usp18 (transcriptional regulation; Usp18 dna). electrophoretic mobility supershift assay, macrophage, ascites, PMID 11854279
Usp18 interacts with Irf8 (physical association; Usp18 dna). chromatin immunoprecipitation array, macrophage, ascites, PMID 21731497